G10599 (cpd29790) in ModelSEED biochemistry

Formed in:
- Dolichyl beta-D-glucosyl phosphate + G10598 <=> Dolichyl phosphate + G10599 (rxn31307, EC 2.4.1.-)
Consumed in:
- Dolichyl beta-D-glucosyl phosphate + G10599 <=> Dolichyl phosphate + G00008 (rxn31308, EC 2.4.1.-)